A human signalling or metabolic network element (an asterisk marks a variant)

Definition:
(Dasatinib,Nilotinib,Bostinib,Ponatinib,Asciminib) -| BCR-ABL1*

Steps:
1) (Dasatinib,Nilotinib,Bostinib,Ponatinib,Asciminib) ((Dasatinib (USAN), Nilotinib hydrochloride hydrate (JAN), Bosutinib hydrate (JAN), Ponatinib hydrochloride (JAN/USAN), Asciminib hydrochloride (JAN/USAN))) inhibits BCR-ABL1* (ABL1*).

Variants:
  25v2  First generation TKI-resistant ABL1 mutation

Perturbants:
  D06414  Dasatinib (second generation)
  D06413  Nilotinib (second generation)
  D09728  Bostinib (second generation)
  D09951  Ponatinib (third generation)
  D11404  Asciminib

Genes:
  ABL1; ABL proto-oncogene 1, non-receptor tyrosine kinase (GeneID 25)

This network is Second/third-generation tyrosine kinase inhibitor to BCR-ABL fusion.
KEGG network element N10002, Homo sapiens
Type: Drug target

References:
  Jabbour E et al. Use of second- and third-generation tyrosine kinase inhibitors in the treatment of chronic myeloid leukemia: an evolving treatment paradigm. Clin Lymphoma Myeloma Leuk 15:323-34 (2015) doi:10.1016/j.clml.2015.03.006
  An X et al. BCR-ABL tyrosine kinase inhibitors in the treatment of Philadelphia chromosome positive chronic myeloid leukemia: a review. Leuk Res 34:1255-68 (2010) doi:10.1016/j.leukres.2010.04.016
